enabled by bmp2b Drer
Organism: Danio rerio
Type: Gene Ontology causal activity model

Activities:
1. activity of bmp2b [PMID 31849612]
   is causally upstream of or within enteric nervous system development [PMID 31849612]
2. activity of bmp2b [PMID 31849612]
   is causally upstream of or within neural crest cell migration involved in autonomic nervous system development [PMID 31849612]

Gene products: bmp2b